Cirsilineol
KEGG compound C10032

[Properties]
* Formula: C18H16O7
* Exact mass: 344.0896
* Mol weight: 344.31

[Classification]
* Lipids > PK  Polyketides > PK12 Flavonoids > PK1211 Flavones and Flavonols
* Phytochemical compounds > Flavonoids > Flavonoids > Flavones

[Cross-references]
* CAS: 41365-32-6
* PubChem: 12218
* LIPIDMAPS: LMPK12111249
* KNApSAcK: C00013595
* NIKKAJI: J372.166C
